ADAL (Homo sapiens): relations recorded in Comparative Toxicogenomics Database
This database curates links between chemicals and genes. Its gene-to-gene pairs are inferred by rule, often only because both genes are linked to the same chemical, so the cited papers may not show a direct effect.

ADAL is affected by 2,3,7,8-tetrachlorodibenzodioxine [PMID 21570461, 22574217]; CGP 52608 [PMID 28238834]; Resveratrol [PMID 23557933]; all-trans-retinoic acid [PMID 33167477]; benzo[a]pyrene [PMID 27901495]; cisplatin [PMID 27392435]; cyclosporin A [PMID 20106945]; dicrotophos [PMID 28302478]; doxorubicin [PMID 29803840]; methyl methanesulfonate [PMID 23649840, 26011545]; methylmercury chloride [PMID 28001369]; quercetin [PMID 21632981]; sunitinib [PMID 31533062]; temozolomide [PMID 31758290]; trichostatin A [PMID 24935251]; valproic acid [PMID 24935251, 29154799].
ADAL is in a complex with RORA.